P2RY4 (pyrimidinergic receptor P2Y, G-protein coupled, 4)
Signalling relations curated in SPIKE. Organism: Homo sapiens.

- Member of: Rhodopsin-delta (family)